E2 promotes glycolysis and glycolytic coupled tricarboxylic acid cycle (TCA) function, mitochondrial respiration and ATP generation
Estrogen-induced plasticity from cells to circuits: predictions for cognitive function. Roberta Diaz Brinton. Trends Pharmacol Sci. ;30(4):212-222. PMC3167490, F2

E2 promotes glycolysis and glycolytic coupled tricarboxylic acid cycle (TCA) function, mitochondrial respiration and ATP generation. E2 increases key enzymes in the glycolytic pathway to promote the generation of pyruvate and its conversion by PDH to acetyl-CoA to initiate and sustain the TCA cycle. Estrogen enhances glucose uptake into the brain and the glycolytic/pyruvate/acetyl-CoA pathway to generate electrons required for oxidative phosphorylation and ATP generation. Collectively, estrogen enhancement of glucose metabolism and aerobic glycolysis promotes and sustains utilization of glucose as the primary fuel source of the brain, thereby preventing the shift to alternative fuels such as ketone bodies, which are characteristic of Alzheimer’s disease []. Abbreviations: C, cytochrome c; HSCoA, coenzyme A; I, complex I of the electron transport chain; III, complex III of the electron transport chain; IV, complex IV of the electron transport chain; PDH-K, pyruvate dehydrogenase kinase; PDH-Pase, pyruvate dehydrogenase phosphatase; PFK, phosphofructokinase; PGK, phosphoglycerate kinase; Q, coenzyme Q, also known as ubiquinol (reduced) or ubiquinone (oxidized).
